# Sodium/bile acid cotransporter 4 (gene SLC10A4, UniProt Q96EP9, HMDBP09062, locus 4p11); also called Na(+)/bile acid cotransporter 4, Solute carrier family 10 member 4

Organism: Homo sapiens
Location: Membrane; Multi-pass membrane protein (Potential)
General function: Involved in bile acid:sodium symporter activity
Domains: SBF (PF01758)

## Associated metabolites
Sodium

## Gene Ontology
Cellular component: integral to membrane
Component: cell part; membrane
Function: transporter activity; bile acid:sodium symporter activity; organic acid:sodium symporter activity; organic acid transmembrane transporter activity; substrate-specific transmembrane transporter activity; transmembrane transporter activity
Molecular function: bile acid:sodium symporter activity
Process: sodium ion transport; monovalent inorganic cation transport; cation transport; ion transport; transport; establishment of localization

## References
PMID 15489334